# BPKDi
Type: synthetic organic

Targets:
- protein kinase D1 [PRKD1] (inhibitor, inhibition, family selective; pIC50 9.0; human; PMID 20018189)
- protein kinase D2 [PRKD2] (inhibitor, inhibition, family selective; pIC50 8.1; human; PMID 20018189)
- protein kinase D3 [PRKD3] (inhibitor, inhibition, family selective; pIC50 9.0; human; PMID 20018189)